Organism: Clavibacter sepedonicus (Clavibacter michiganensis subsp. sepedonicus)

Sub-pathway: 1-deoxy-D-xylulose 5-phosphate from D-glyceraldehyde 3-phosphate and pyruvate
Step 1 of 1: 1-deoxy-D-xylulose-5-phosphate synthase, gene dxs (CMS1644), UniProt B0RC26, EC 2.2.1.7
  D-glyceraldehyde 3-phosphate + pyruvate + H(+) = 1-deoxy-D-xylulose 5-phosphate + CO2 [RHEA:12605]
  Cofactors: Mg(2+), thiamine diphosphate
  Function: Catalyzes the acyloin condensation reaction between C atoms 2 and 3 of pyruvate and glyceraldehyde 3-phosphate to yield 1-deoxy-D-xylulose-5-phosphate (DXP).
  Evidence for the pathway: by sequence model

Pathway: 1-deoxy-D-xylulose 5-phosphate biosynthesis (metabolic intermediate biosynthesis) in Clavibacter sepedonicus (Clavibacter michiganensis subsp. sepedonicus).
